MORC4: innate immunity interactions
Curated in InnateDB. Organism: Homo sapiens.

MORC4 interacts with STAT3 (physical association). pull down, epithelial cell, embryonic kidney cell line, PMID 21988832; affinity chromatography technology, PMID 21988832